Wbp7: innate immunity interactions
Curated in InnateDB. Organism: Mus musculus.

- Stat4 interacts with Wbp7 (transcriptional regulation; Wbp7 dna). chromatin immunoprecipitation array, CD4-positive helper T cell, PMID 19710469